# TNFRSF11B-TNFSF10 complex

Organism: Homo sapiens
Source: CORUM
Cell line: microvascular endothelial cells (HMECs)
Purification: anti bait coimmunoprecipitation
Reference: PMID 15064358

Osteoprotegerin (OPG) forms a complex with tumor necrosis factor-related apoptosis-inducing ligand (TRAIL) in serum-starved human microvascular endothelial cells to protect endothelial cells from death. This indicates that the formation of the OPG-TARIL complex prevents the interaction of TRAIL with death-inducing TRAIL-receptors.

Subunits (2):
- TNFRSF11B (TNF receptor superfamily member 11b): Tumor necrosis factor receptor superfamily member 11B
- TNFSF10 (TNF superfamily member 10): Tumor necrosis factor ligand superfamily member 10

Synonyms: OPG-TRAIL complex
Functions: tumor necrosis factor receptor superfamily complex; regulation of apoptotic process
